MNXR167336: reaction in the MetaNetX namespace

Reaction: nonadecanoyl-CoA (MNXM1103983) + 1-(9Z-octadecenoyl)-sn-glycero-3-phosphate (MNXM734215) = 1-(9Z)-octadecenoyl-2-nonadecanoyl-sn-glycero-3-phosphate (MNXM66674) + CoA (MNXM727276)
Mass and charge balanced.
Compounds:
- nonadecanoyl-CoA (MNXM1103983; chebi:75105), C40H68N7O17P3S, charge -4, SMILES CCCCCCCCCCCCCCCCCCC(=O)SCCNC(=O)CCNC(=O)[C@H](O)C(C)(C)COP(=O)([O-])OP(=O)([O-])OC[C@H]1O[C@@H](N2C=NC3=C2N=CN=C3N)[C@H](O)[C@@H]1OP(=O)([O-])[O-]
- 1-(9Z-octadecenoyl)-sn-glycero-3-phosphate (MNXM734215; chebi:74544), C21H39O7P, charge -2, SMILES CCCCCCCC/C=C\CCCCCCCC(=O)OC[C@@H](O)COP(=O)([O-])[O-]
- 1-(9Z)-octadecenoyl-2-nonadecanoyl-sn-glycero-3-phosphate (MNXM66674; chebi:75104), C40H75O8P, charge -2, SMILES CCCCCCCC/C=C\CCCCCCCC(=O)OC[C@H](COP(=O)([O-])[O-])OC(=O)CCCCCCCCCCCCCCCCCC
- CoA (MNXM727276; chebi:57287), C21H32N7O16P3S, charge -4, SMILES CC(C)(COP(=O)([O-])OP(=O)([O-])OC[C@H]1O[C@@H](N2C=NC3=C2N=CN=C3N)[C@H](O)[C@@H]1OP(=O)([O-])[O-])[C@@H](O)C(=O)NCCC(=O)NCCS

The same reaction in each source database:
- Rhea 37595: nonadecanoyl-CoA + 1-(9Z-octadecenoyl)-sn-glycero-3-phosphate = 1-(9Z)-octadecenoyl-2-nonadecanoyl-sn-glycero-3-phosphate + CoA
